Reaction: 15-cis-phytoene + 2 a plastoquinone = 9,9',15-tri-cis-zeta-carotene + 2 a plastoquinol
Mass and charge balanced.

The same reaction in each source database:
- KEGG: 15-cis-Phytoene + 2 Plastoquinone <=> 9,15,9'-tricis-zeta-Carotene + 2 Plastoquinol

Names: 15-cis-phytoene:plastoquinone oxidoreductase; 15-cis-phytoene desaturase
EC numbers: 1.3.5.5 (15-cis-phytoene desaturase)
Source identifiers: KEGG R09652
MetaNetX MNXR113066
